Spesp1 (MGI:MGI:1913962)
GO-CAM causal activity model. Organism: Mus musculus.

Annotated activities:
- Spesp1 acts causally upstream of or within acrosome reaction [PMID 20375058]
- Spesp1 acts causally upstream of or within fusion of sperm to egg plasma membrane involved in single fertilization [PMID 20375058]
- Spesp1 has protein binding; input Rabl2; occurs in testis [PMID 23055941]
Other statements:
- Spesp1 (located in acrosomal vesicle (part of spermatid)) [PMID 20375058]